Possible Homo sapiens genes, matched automatically to the figure's text: C2

Caption: Crc-mediated regulation of the TOL pathway genes. A, the structural genes (in gray), the regulatory genes xylS and xylR (in white), and the Pu, Pm, PS1, PS2, PR1, and PR2 promoters of the TOL pathway are shown at the top of the figure. Black arrowheads indicate the direction of transcription. The mRNAs corresponding to the upper and meta operons and to the xylS and xylR genes are indicated by dotted arrows. The Crc binding sites at these mRNAs are indicated by filled arrowheads (strong sites) or open arrowheads (weak sites). The open triangles over promoters Pu, Pm, and PS1 indicate the indirect repressing effect of Crc on these promoters, derived from the direct effect of Crc on translation of the XylR activator. B, proteins involved in toluene uptake and assimilation. Proteins or genes directly regulated by Crc are shown in boldface, whereas those not directly affected by Crc are indicated in Roman text. XO, xylene monooxygenase; TO, toluate/benzoate dioxygenase; DHCDH, dihydroxycyclohexadiene carboxylate dehydrogenase; AZDH, acetaldehyde dehydrogenase; CW, cell wall.
Paper: The Crc Global Regulator Inhibits the Pseudomonas putida pWW0 Toluene/Xylene Assimilation Pathway by Repressing the Translation of Regulatory and Structural Genes. Renata Moreno, et al. J Biol Chem. 2010 Aug 6;285(32):24412-24419. PMC2915677, F7
Pathway figure: Crc-mediated regulation of the TOL pathway genes
